Ezobresib (USAN)
KEGG drug D12710

## Properties
Formula: C30H33N5O2
Exact mass: 495.2634
Mol weight: 495.61

## Efficacy
Antineoplastic

## Targets
BRD4

## Classification
Target-based classification of drugs > Protein kinases > Serine/threonine kinases > Other > BRD4

## Cross-references
CAS: 1800340-40-2
PubChem: 497621123
PDB-CCD: YWA[PDBj]
